Reaction: diphosphate (MNXM11) + AMP (MNXM728294) + Glutaminyl-tRNA (MNXM741204) = L-glutamine (MNXM37) + ATP (MNXM3) + a tRNAGln (MNXM71)
Not balanced or not checked.
Compounds:
- diphosphate (MNXM11; chebi:33019), HO7P2, charge -3, SMILES [H]OP(=O)([O-])OP(=O)([O-])[O-]
- AMP (MNXM728294; chebi:456215), C10H12N5O7P, charge -2, SMILES NC1=NC=NC2=C1N=CN2[C@@H]1O[C@H](COP(=O)([O-])[O-])[C@@H](O)[C@H]1O
- Glutaminyl-tRNA (MNXM741204; keggC:C02282), C25H37N7O18P2*2, charge 0, SMILES [*][C@@H]1O[C@H](CO)[C@@H](OP(=O)(O)OC[C@H]2O[C@@H]([*])[C@H](O)[C@@H]2OP(=O)(O)OC[C@H]2O[C@@H](N3C=NC4=C3N=CN=C4N)[C@H](OC(=O)[C@@H](N)CCC(N)=O)[C@@H]2O)[C@H]1O
- L-glutamine (MNXM37; chebi:58359), C5H10N2O3, charge 0, SMILES NC(=O)CC[C@H]([NH3+])C(=O)[O-]
- ATP (MNXM3; chebi:30616), C10H12N5O13P3, charge -4, SMILES NC1=NC=NC2=C1N=CN2[C@@H]1O[C@H](COP(=O)([O-])OP(=O)([O-])OP(=O)([O-])[O-])[C@@H](O)[C@H]1O
- a tRNAGln (MNXM71; metacycM:GLN-tRNAs), C28H34N11O21P3*, charge -3, SMILES [*]OP(=O)([O-])OC[C@H]1O[C@@H](N2C=CC(N)=NC2=O)[C@H](O)[C@@H]1OP(=O)([O-])OC[C@H]1O[C@@H](N2C=CC(N)=NC2=O)[C@H](O)[C@@H]1OP(=O)([O-])OC[C@H]1O[C@@H](N2C=NC3=C(N)N=CN=C32)[C@H](O)[C@@H]1O

The same reaction in each source database:
- KEGG: ATP + L-Glutamine + tRNA(Gln) <=> AMP + Diphosphate + Glutaminyl-tRNA

Names: L-glutamine:tRNA(Gln) ligase (AMP-forming); glutamine--tRNA ligase
EC numbers: 6.1.1.18 (glutamine--tRNA ligase)
Source identifiers: KEGG R03652
MetaNetX MNXR145061
